Organism: Homo sapiens

Regulation collected from pathway and interaction resources:
1. Binding partners, no direction known: CBY1 [HINT, HuRI, IntAct; PMID 33961781, 25416956]

Intercellular roles and location: intracellular

Target: CIBAR1
Identifier: A1XBS5
Protein name: CBY1-interacting BAR domain-containing protein 1